Complex: PCGF3-RING1B complex
Species: Homo sapiens
Database: CORUM
Synonyms: PCGF3-RNF2 complex
Functions: protein ubiquitination
Purification: coimmunoprecipitation; chromatography technology
Reference: PMID 26151332

Subunits (2):
- PCGF3 (polycomb group ring finger 3): Polycomb group RING finger protein 3
- RNF2 (ring finger protein 2): E3 ubiquitin-protein ligase RING2
